Naphthalenes
Mus musculus, Comparative Toxicogenomics Database, MeSH D009281

Naphthalenes analog results in decreased activity of protein:
- Cyp1a1 (PMID 25374372)

Interactions in context:
- [S-8 fuel co-treated with Benzene co-treated with Toluene co-treated with ethylbenzene co-treated with Xylenes co-treated with pseudocumene co-treated with Naphthalenes co-treated with phenylcyclohexane] results in increased expression of PTGS2 mRNA (PMID 17890764)
